4-sulfocatechol degradation

6 reactions in ModelSEED biochemistry, ordered through shared intermediates.

1. R05278 (rxn03590): O2 + 4-Sulfocatechol => 2 H+ + 3-Sulfomuconate. EC 1.13.11.-, 1.13.11.3
2. 4-Sulfolactone lyase (rxn03695): H+ + 3-Sulfomuconate <=> 4-Sulfolactone. EC 5.5.1.-
3. R05420 (rxn03720): H2O + 4-Sulfolactone => H+ + Sulfite + Maleylacetate. EC 3.1.1.-, 3.1.1.92
4. 3-oxoadipate:NAD+ oxidoreductase (rxn02141): NADH + H+ + Maleylacetate => NAD + 3-Oxoadipate. EC 1.3.1.32; dG'0 -15.5 +/- 0.4 kcal/mol (eQuilibrator)
5. maleylacetate reductase (rxn20159): 3-Oxoadipate + NAD-P-OR-NOP <=> H+ + Maleylacetate + NADH-P-OR-NOP. EC 1.3.1.32
6. 3-oxoadipate:NADP+ oxidoreductase (rxn02142): NADPH + H+ + Maleylacetate => NADP + 3-Oxoadipate. EC 1.3.1.32; dG'0 -15.5 +/- 0.4 kcal/mol (eQuilibrator)

Classes: Sulfoaromatic Compound Degradation; Aromatic Compound Degradation; Degradation/Utilization/Assimilation